Category: heparanase
Organism: Homo sapiens
Source: HGNC, functional category of intercellular communication
Parent category: secreted peptidase

Members (2):
1. HPSE, HPSE2